DExD/H-box helicases: multifunctional regulators in antiviral innate immunity
DExD/H-box helicases: multifunctional regulators in antiviral innate immunity. Chenhe Su, et al. Cell Mol Life Sci. 2022;79(1):2. PMC8671602, F3

DExD/H-box helicases regulate the DNA and the JAK-STAT signaling pathway. cGAS, DDX41, and IFIT16 are cytosolic DNA sensors that activate the ER-resident adaptor STING, which subsequently translocates to Golgi, resulting in TBK1/IRF3 and NF-κΒ signaling and the production of IFN-I and inflammatory cytokines. IFN-I binds to their cognate receptor IFNAR1 and IFNAR2 and triggers the JAK-STAT signaling pathway. The green/T-shaped arrow indicates the interaction between DExD/H-box helicases and adaptors and promotes/inhibits signaling. IFI16, Interferon Gamma Inducible Protein 16; cGAS, Cyclic GMP–AMP synthase; STING, Stimulator of interferon genes; IFNAR, interferon-α/β receptor; STAT, signal transducer and activator of transcription; P, phosphate; ISRE, IFN-stimulated response element; ISGs, interferon-stimulated genes; RNA polymerase II (RNAP II)

Possible Homo sapiens genes, matched automatically to the figure's text: IFI16, DDX41, CGAS, DDX25, DHX9, IRF3, IFNAR1, IFNAR2, TYK2, IRF9, DDX60L, DDX60, DHX36, DHX30, DDX17, DDX6
